Increased, plasma low-density lipoprotein (LDL) cholesterol
Key event 2271, AOP-Wiki

Level of organisation: Tissue
Organ: blood plasma
Component: process increased circulating LDL cholesterol level (MP:0000182), object low-density lipoprotein cholesterol (CHEBI:47774), action increased
Upstream events: Increased, cholesterol synthesis enzymes; Increased, protein expression of proprotein convertase subtilisin/kexin type 9 (PCSK9)
Taxa (evidence): mammals (high)
Life stages: All life stages (moderate)
Sex: Unspecific (high)

Part of:
- Activation, Pregnane-X receptor, NR1I2 leads to increased plasma low-density lipoprotein (LDL) cholesterol via increased cholesterol synthesis (AOP 545, as adverse outcome)
- Activation, Pregnane-X receptor, NR1I2 leads to increased plasma low-density lipoprotein (LDL) cholesterol via increased PCSK9 protein expression (AOP 548, as adverse outcome)

How it works:
Low-density lipoprotein (LDL) cholesterol is a type of cholesterol in which high levels can build up in the arteries and form plaques, while high-density lipoprotein (HDL) cholesterol helps counteract high cholesterol levels by transporting cholesterol to the liver. Individuals with high levels of plasma low-density lipoprotein (LDL) cholesterol displaying hypercholesterolemia are at greater risk of cardiovascular events (Lalanne et al. 2005; Lambert et al. 2006).
Cholesterol levels reflect the net of biosynthesis, uptake, efflux, transport, storage, utilization, and excretion processes (Duan et al. 2022). Biosynthesis of cholesterol involves a number of precursor molecules and enzymes (Sakakura et al. 2001; Itkonen et al. 2023), with high cholesterol levels acting as a negative feedback on additional cholesterol synthesis (Itkonen et al. 2023; MacFarlaine et al. 2014). Diet is a primary source of cholesterol, with increased intake of saturated fat demonstrated to increase levels of low-density lipoprotein (LDL) cholesterol (Sacks et al. 2017). Livers with hepatocytes with more low-density lipoprotein receptors (LDLR) have increased uptake of low-density lipoprotein (LDL) cholesterol from plasma (Benjannet et al. 2004; Lalanne et al. 2005).

How it is measured or detected:
A variety of methods are available to assess low-density lipoprotein (LDL) cholesterol levels, including gradient gel electrophoresis, high-performance liquid chromatography, enzyme immunoassays, and estimation from calculations based on triglyceride and cholesterol levels (Islam et al. 2022).

Taxonomic applicability:
Life Stage: All life stages.
Sex: Applies to both males and females.
Taxonomic: Primarily studied in humans and laboratory rodents.

References:
Benjannet, S., Rhainds, D., Essalmani, R., Mayne, J., Wickham, L., Jin, W., Asselin, M.-C., Hemelin, J., Varret, M., Allrd, D., Trillard, M., Abifadel, M., Tebon, T., Attie, A.D., Rader, D.J., Boileau, C., Brissette, L., Chretien, M., Prat, A., and Seidah, N.G. 2004. NARC-1/PCSK9 and its natural mutants: Zymogen cleavage and effects on the low density lipoprotein (LDL) receptor and LDL cholesterol. The Journal of Biological Chemistry. 279(47): 48865–48875.
Duan, Y., Gong, K., Xu, S., Zhang, F., Meng, X., and Han, J. 2022. Regulation of cholesterol homeostasis in health and diseases: from mechanisms to targeted therapeutics. Signal Transduction and Targeted Therapy 7: 265.
Itkonen, A., Hakkola, J., and Rysa, J. 2023. Adverse outcome pathway for pregnane X receptor‑induced hypercholesterolemia. Archives of Toxicology 97: 2861–2877.
Islam, S.M.T., Osa-Andrews, B., Jones, P.M., Muthukumar, A.R., Hasim, I., and Cao, J. 2022. Methods of low-density lipoprotein-cholesterol measurement: analytical and clinical applications. The Journal of the International Federation of Clinical Chemistry and Laboratory Medicine 33(4): 282-294.
Lalanne, F., Lambert, G., Amar, M.J.A., Chetiveaux, M., Zair, Y., Jarnoux, A.-L., Ouguerram, K., Friburg, J., Seidah, N.G., Brewer, Jr., H.B., Krempf, M., and Costet, P. 2005. Wild-type PCSK9 inhibits LDL clearance but does not affect apoB-containing lipoprotein production in mouse and cultured cells. Journal of Lipid Research 46: 1312–1319.
Lambert, G., Jarnoux, A.-J., Pineau, T., Pape, O., Chetiveaux, M., Laboisse, C., Krempf, M., and Costet, P. 2006. Fasting induces hyperlipidemia in mice overexpressing Proprotein Convertase Subtilisin Kexin Type 9: Lack of modulation of very-low-density lipoprotein hepatic output by the low-density lipoprotein receptor. Endocrinology 147(10): 4985–4995.
MacFarlaine, M.R., Liang, G., and Engelking, L.J. 2014. Insig proteins mediate feedback inhibition of cholesterol synthesis in the intestine. The Journal of Biological Chemistry 289(4): 2148-2156.
Sacks, F.M., Lichtenstein, A.H., Wu, J.H.Y., Appel, L.J., Creager, M.A., Kris-Etherton, P.M., Miller, M., Rimm, E.B., Rudel, L.L., Robinson, J.G., Stone, N.J., and Van Horn, L.V. 2017. Dietary fats and cardiovascular disease: A presidential advisory from the American Heart Association. Circulation 136: e1–e23.
Sakakura, Y., Shimano, H., Sone, H., Takahashi, A., Inoue, K., Toyshima, H., Suzuki, S. and Yamada, N. 2001. Sterol regulatory element-binding proteins induce an entire pathway of cholesterol synthesis. Biochemical and Biophysical Research Communications 286: 176–183.
NOTE: Italics indicate edits from John Frisch October 2024.